Sodium/nucleoside cotransporter 2 (SLC28A2, UniProt O43868)

Organism: Homo sapiens

Transport:
Mercaptopurine: Extracellular Space <=> Cytosol; Sodium: Extracellular Space <=> Cytosol; transporter in Cell Membrane